Diethylnitrosamine (part 8 of 18)
Rattus norvegicus, Comparative Toxicogenomics Database, MeSH D004052

- [Diethylnitrosamine co-treated with beta-Naphthoflavone] results in increased expression of GPX6 mRNA (PMID 18164116)
- [Diethylnitrosamine co-treated with Phenobarbital] results in decreased methylation of GPX7 promoter (PMID 25374375)
- [Diethylnitrosamine co-treated with Phenobarbital] results in increased expression of GPX7 mRNA (PMID 25374375)
- [Diethylnitrosamine co-treated with Clofibric Acid] affects the expression of GRB14 mRNA (PMID 17602206)
- [Diethylnitrosamine co-treated with Thioacetamide] results in decreased expression of GRHPR mRNA (PMID 28943392)
- [Diethylnitrosamine co-treated with beta-Naphthoflavone] results in increased expression of GRIA1 mRNA (PMID 18164116)
- [Diethylnitrosamine co-treated with Phenobarbital] results in increased expression of GRIA3 mRNA (PMID 25374375)
- [Diethylnitrosamine co-treated with Phenobarbital] results in increased methylation of GRIA3 promoter (PMID 25374375)
- [Diethylnitrosamine co-treated with caffeic acid phenethyl ester] results in increased expression of GRIK2 mRNA (PMID 20360939)
- [Diethylnitrosamine co-treated with caffeic acid phenethyl ester] results in decreased expression of GRIK5 mRNA (PMID 20360939)
- [Diethylnitrosamine co-treated with beta-Naphthoflavone] results in decreased expression of GRM7 mRNA (PMID 18164116)
- 5,7-dimethoxyflavone promotes the reaction [Diethylnitrosamine results in increased phosphorylation of GSK3B protein] (PMID 21554863)
- morin inhibits the reaction [Diethylnitrosamine results in increased expression of GSK3B protein modified form] (PMID 19931519)
- [2-Acetylaminofluorene co-treated with Diethylnitrosamine] results in increased expression of GSR mRNA (PMID 16158176)
- [3,4,5,4'-tetramethoxystilbene co-treated with Diethylnitrosamine co-treated with Phenobarbital] affects the expression of GSR mRNA (PMID 27048571)
- citral inhibits the reaction [Diethylnitrosamine results in decreased expression of GSR protein] (PMID 32302048)
- [Diethylnitrosamine co-treated with caffeic acid phenethyl ester] results in increased expression of GSR mRNA (PMID 20360939)
- [Diethylnitrosamine co-treated with ferric nitrilotriacetate] results in decreased activity of GSR protein (PMID 30098279)
- [Diethylnitrosamine co-treated with Phenobarbital] results in decreased activity of GSR protein (PMID 16188247, 27048571)
- Hesperidin inhibits the reaction [[Diethylnitrosamine co-treated with ferric nitrilotriacetate] results in decreased activity of GSR protein] (PMID 30098279)
- Plant Extracts inhibits the reaction [[Diethylnitrosamine co-treated with Phenobarbital] results in decreased activity of GSR protein] (PMID 16188247)
- Plant Oils inhibits the reaction [Diethylnitrosamine affects the activity of GSR protein] (PMID 22393308)
- Vitamin E inhibits the reaction [Diethylnitrosamine results in decreased activity of GSR protein] (PMID 16144695)
- [Carbon Tetrachloride co-treated with Diethylnitrosamine] results in decreased activity of GSTA1 protein (PMID 12725062)
- Tea inhibits the reaction [[Carbon Tetrachloride co-treated with Diethylnitrosamine] results in decreased activity of GSTA1 protein] (PMID 12725062)
- [2-Acetylaminofluorene co-treated with Diethylnitrosamine] results in increased expression of GSTA2 mRNA (PMID 16158176)
- [Copper co-treated with Diethylnitrosamine co-treated with Iron] results in decreased expression of GSTA2 mRNA (PMID 20302851)
- [Diethylnitrosamine co-treated with 2-Acetylaminofluorene] results in increased expression of GSTA2 mRNA (PMID 14656948)
- [Diethylnitrosamine co-treated with kojic acid co-treated with Diethylnitrosamine] results in decreased expression of GSTA2 mRNA (PMID 18544905)
- [Diethylnitrosamine co-treated with kojic acid] results in increased expression of GSTA2 mRNA (PMID 18544905)
- [Diethylnitrosamine co-treated with Thioacetamide] results in increased expression of GSTA2 mRNA (PMID 28943392)
- [Fenofibrate co-treated with Diethylnitrosamine] results in decreased expression of GSTA2 mRNA (PMID 18253720, 18775883)
- [Mastic Resin co-treated with Diethylnitrosamine] results in increased expression of GSTA2 mRNA (PMID 18977376)
- [Phenobarbital co-treated with Diethylnitrosamine] results in increased expression of GSTA2 protein (PMID 20935162)
- [Diethylnitrosamine co-treated with Clofibric Acid] affects the expression of GSTA3 mRNA (PMID 17602206)
- [Diethylnitrosamine co-treated with kojic acid co-treated with Diethylnitrosamine] results in decreased expression of GSTA3 mRNA (PMID 18544905)
- [Diethylnitrosamine co-treated with kojic acid] results in increased expression of GSTA3 mRNA (PMID 18544905)
- [Fenofibrate co-treated with Diethylnitrosamine] results in decreased expression of GSTA3 mRNA (PMID 18253720)
- [Diethylnitrosamine co-treated with kojic acid] results in increased expression of GSTA4 mRNA (PMID 18544905)
- [Phenobarbital co-treated with Diethylnitrosamine] results in increased expression of GSTA4 protein (PMID 20935162)
- Acetylcysteine inhibits the reaction [[indole-3-carbinol co-treated with Diethylnitrosamine] results in increased expression of GSTA5 mRNA] (PMID 22129741)
- [Copper co-treated with Diethylnitrosamine co-treated with Iron] results in increased expression of GSTA5 mRNA (PMID 20302851)
- [Copper co-treated with Diethylnitrosamine] results in increased expression of GSTA5 mRNA (PMID 20302851)
- [Diethylnitrosamine co-treated with beta-Naphthoflavone] results in increased expression of GSTA5 mRNA (PMID 18164116, 20045035)
- [ethofenprox co-treated with Diethylnitrosamine] results in increased expression of GSTA5 mRNA (PMID 22467020)
- [Fenofibrate co-treated with Diethylnitrosamine] results in increased expression of GSTA5 mRNA (PMID 18253720, 18775883)
- [indole-3-carbinol co-treated with Diethylnitrosamine co-treated with Acetylcysteine] results in increased expression of GSTA5 mRNA (PMID 22129741)
- [indole-3-carbinol co-treated with Diethylnitrosamine] results in increased expression of GSTA5 mRNA (PMID 22129741)
- [isoquercitrin co-treated with oxfendazole co-treated with Diethylnitrosamine] results in increased expression of GSTA5 mRNA (PMID 20033131)
- isoquercitrin inhibits the reaction [[Diethylnitrosamine co-treated with beta-Naphthoflavone] results in increased expression of GSTA5 mRNA] (PMID 20045035)
- [Melatonin co-treated with oxfendazole co-treated with Diethylnitrosamine] results in increased expression of GSTA5 mRNA (PMID 20033131)
- [Omeprazole co-treated with Diethylnitrosamine] results in increased expression of GSTA5 mRNA (PMID 22687989)
- [oxfendazole co-treated with Diethylnitrosamine] results in increased expression of GSTA5 mRNA (PMID 18754104)
- caffeic acid phenethyl ester inhibits the reaction [Diethylnitrosamine results in increased expression of GSTK1 mRNA] (PMID 20360939)
- [Carbon Tetrachloride co-treated with Diethylnitrosamine] results in decreased activity of GSTM1 protein (PMID 12725062)
- [Diethylnitrosamine co-treated with beta-Naphthoflavone] results in increased expression of GSTM1 mRNA (PMID 18164116, 20045035)
- [Diethylnitrosamine co-treated with kojic acid co-treated with Diethylnitrosamine] results in decreased expression of GSTM1 mRNA (PMID 18544905)
- [Diethylnitrosamine co-treated with kojic acid] results in increased expression of GSTM1 mRNA (PMID 18544905)
- [Diethylnitrosamine co-treated with oxfendazole co-treated with isoquercitrin] results in increased expression of GSTM1 mRNA (PMID 20033131)
- [Diethylnitrosamine co-treated with oxfendazole co-treated with Melatonin] results in increased expression of GSTM1 mRNA (PMID 20033131)
- [Diethylnitrosamine co-treated with oxfendazole] results in increased expression of GSTM1 mRNA (PMID 20033131)
- [Diethylnitrosamine co-treated with Thioacetamide co-treated with Thioctic Acid] results in increased expression of GSTM1 mRNA (PMID 23830814)
- [Diethylnitrosamine co-treated with Thioacetamide] results in increased expression of GSTM1 mRNA (PMID 23830814, 28943392)
- [indole-3-carbinol co-treated with Diethylnitrosamine co-treated with Acetylcysteine] results in increased expression of GSTM1 mRNA (PMID 22129741)
- [indole-3-carbinol co-treated with Diethylnitrosamine] results in increased expression of GSTM1 mRNA (PMID 22129741)
- isoquercitrin inhibits the reaction [[Diethylnitrosamine co-treated with beta-Naphthoflavone] results in increased expression of GSTM1 mRNA] (PMID 20045035)
- [oxfendazole co-treated with Diethylnitrosamine] results in increased expression of GSTM1 mRNA (PMID 18754104)
- [Phenobarbital co-treated with Diethylnitrosamine] results in increased expression of GSTM1 protein (PMID 20935162)
- Tea inhibits the reaction [[Carbon Tetrachloride co-treated with Diethylnitrosamine] results in decreased activity of GSTM1 protein] (PMID 12725062)
- [Diethylnitrosamine co-treated with Clofibric Acid] affects the expression of GSTM2 mRNA (PMID 17602206)
- [Diethylnitrosamine co-treated with kojic acid co-treated with Diethylnitrosamine] results in decreased expression of GSTM2 mRNA (PMID 18544905)
- [Diethylnitrosamine co-treated with kojic acid] results in increased expression of GSTM2 mRNA (PMID 18544905)
- [Fenofibrate co-treated with Diethylnitrosamine] results in decreased expression of GSTM2 mRNA (PMID 18253720, 18775883)
- [indole-3-carbinol co-treated with Diethylnitrosamine co-treated with Acetylcysteine] results in increased expression of GSTM2 mRNA (PMID 22129741)
- [indole-3-carbinol co-treated with Diethylnitrosamine] results in increased expression of GSTM2 mRNA (PMID 22129741)
- [Copper co-treated with Diethylnitrosamine co-treated with Iron] results in increased expression of GSTM3 mRNA (PMID 20302851)
- [Copper co-treated with Diethylnitrosamine] results in increased expression of GSTM3 mRNA (PMID 20302851)
- [Diethylnitrosamine co-treated with kojic acid co-treated with Diethylnitrosamine] results in decreased expression of GSTM3 mRNA (PMID 18544905)
- [Diethylnitrosamine co-treated with kojic acid] results in increased expression of GSTM3 mRNA (PMID 18544905)
- [Diethylnitrosamine co-treated with Thioacetamide] results in decreased expression of GSTM3 mRNA (PMID 28943392)
- [Fenofibrate co-treated with Diethylnitrosamine] results in decreased expression of GSTM3 mRNA (PMID 18253720, 18775883)
- [indole-3-carbinol co-treated with Diethylnitrosamine] results in increased expression of GSTM3 mRNA (PMID 22129741)
- [Orphenadrine co-treated with Diethylnitrosamine] results in increased expression of GSTM3 mRNA (PMID 23665939)
- [indole-3-carbinol co-treated with Diethylnitrosamine] results in increased expression of GSTM4 mRNA (PMID 22129741)
- [2-Acetylaminofluorene co-treated with Diethylnitrosamine] results in increased expression of GSTP1 protein (PMID 18271918)
- 2-aminofluorene promotes the reaction [Diethylnitrosamine results in increased expression of GSTP1 protein] (PMID 19052882)
- Acetylcysteine inhibits the reaction [[indole-3-carbinol co-treated with Diethylnitrosamine] results in increased expression of GSTP1 mRNA] (PMID 22129741)
- Allyl Compounds inhibits the reaction [[Diethylnitrosamine co-treated with 2-Acetylaminofluorene] results in increased activity of GSTP1 protein] (PMID 15554553)
- allyl sulfide inhibits the reaction [Diethylnitrosamine results in increased expression of and results in increased activity of GSTP1 protein] (PMID 23494807)
- allyl sulfide inhibits the reaction [Diethylnitrosamine results in increased expression of GSTP1 mRNA] (PMID 23494807)
- bicyclol inhibits the reaction [Diethylnitrosamine results in increased expression of GSTP1 mRNA] (PMID 17106253)
- bicyclol inhibits the reaction [Diethylnitrosamine results in increased expression of GSTP1 protein] (PMID 17106253)
- [Carbon Tetrachloride co-treated with Diethylnitrosamine] results in decreased activity of GSTP1 protein (PMID 12725062)
- [Carbon Tetrachloride co-treated with Diethylnitrosamine] results in increased expression of GSTP1 protein (PMID 12725062)
- [Diethylnitrosamine co-treated with 2-Acetylaminofluorene] results in increased activity of GSTP1 protein (PMID 15554553)
- [Diethylnitrosamine co-treated with 2-Acetylaminofluorene] results in increased expression of GSTP1 mRNA (PMID 12497209, 12781041)
- [Diethylnitrosamine co-treated with 2-Acetylaminofluorene] results in increased expression of GSTP1 protein (PMID 12497209, 12781041, 17393424)
- [Diethylnitrosamine co-treated with alpha-hexachlorocyclohexane] results in decreased expression of GSTP1 protein (PMID 16246485)
- [Diethylnitrosamine co-treated with alpha-hexachlorocyclohexane] results in increased expression of GSTP1 protein (PMID 16246485)
- [Diethylnitrosamine co-treated with Cyclohexanols] results in increased expression of GSTP1 protein (PMID 17393424)
- [Diethylnitrosamine co-treated with Phenobarbital co-treated with Dietary Fats] results in increased expression of GSTP1 protein (PMID 36657701)
- [Diethylnitrosamine co-treated with Piperonyl Butoxide] results in increased expression of GSTP1 protein (PMID 18648771)
- [Diethylnitrosamine co-treated with Thioacetamide] results in increased expression of GSTP1 mRNA (PMID 28943392)
- Diethylnitrosamine results in increased expression of and results in increased activity of GSTP1 protein (PMID 23494807)
- formylchromone analog inhibits the reaction [Diethylnitrosamine results in increased expression of GSTP1 mRNA] (PMID 24954034)
- formylchromone analog inhibits the reaction [Diethylnitrosamine results in increased expression of GSTP1 protein] (PMID 24954034)
- geraniol inhibits the reaction [Diethylnitrosamine results in increased expression of GSTP1 protein] (PMID 27046949)
- herbal compound 861 inhibits the reaction [[Diethylnitrosamine co-treated with 2-Acetylaminofluorene] results in increased expression of GSTP1 mRNA] (PMID 12907702)
- herbal compound 861 inhibits the reaction [[Diethylnitrosamine co-treated with 2-Acetylaminofluorene] results in increased expression of GSTP1 protein] (PMID 12907702)
- [indole-3-carbinol co-treated with Diethylnitrosamine] results in increased expression of GSTP1 mRNA (PMID 22129741)
- [Phenobarbital co-treated with Diethylnitrosamine] results in increased expression of GSTP1 protein (PMID 20935162)
- Pioglitazone inhibits the reaction [Diethylnitrosamine results in increased expression of GSTP1 protein] (PMID 15526359)
- Plant Extracts inhibits the reaction [[Diethylnitrosamine co-treated with 2-Acetylaminofluorene] results in increased expression of GSTP1 mRNA] (PMID 12497209)
- Plant Extracts inhibits the reaction [[Diethylnitrosamine co-treated with 2-Acetylaminofluorene] results in increased expression of GSTP1 protein] (PMID 12497209)
- Plant Extracts inhibits the reaction [Diethylnitrosamine results in increased expression of GSTP1 protein] (PMID 28804948)
- Rosiglitazone inhibits the reaction [Diethylnitrosamine results in increased expression of GSTP1 protein] (PMID 15526359)
- Sulfides inhibits the reaction [[Diethylnitrosamine co-treated with 2-Acetylaminofluorene] results in increased activity of GSTP1 protein] (PMID 15554553)
- Tea inhibits the reaction [[Carbon Tetrachloride co-treated with Diethylnitrosamine] results in decreased activity of GSTP1 protein] (PMID 12725062)
- Tea inhibits the reaction [[Carbon Tetrachloride co-treated with Diethylnitrosamine] results in increased expression of GSTP1 protein] (PMID 12725062)
- thymoquinone inhibits the reaction [Diethylnitrosamine results in increased expression of GSTP1 protein] (PMID 35437842)
- Troglitazone inhibits the reaction [Diethylnitrosamine results in increased expression of GSTP1 protein] (PMID 15526359)
- [Diethylnitrosamine co-treated with beta-Naphthoflavone] results in increased expression of GSTP2 mRNA (PMID 18164116)
- [Diethylnitrosamine co-treated with Thioacetamide] results in increased expression of GSTP2 mRNA (PMID 28943392)
- [Diethylnitrosamine co-treated with Thioacetamide] results in decreased expression of GSTP3 mRNA (PMID 28943392)
- caffeic acid phenethyl ester inhibits the reaction [Diethylnitrosamine results in increased expression of GSTT2 mRNA] (PMID 20360939)
- [indole-3-carbinol co-treated with Diethylnitrosamine] results in increased expression of GSTT3 mRNA (PMID 22129741)
- [indole-3-carbinol co-treated with Diethylnitrosamine] results in increased expression of GTDC1 mRNA (PMID 22129741)
- [Diethylnitrosamine co-treated with Clofibric Acid] affects the expression of GTF2H1 mRNA (PMID 17602206)
- [Diethylnitrosamine co-treated with beta-Naphthoflavone] results in increased expression of GUCY2C mRNA (PMID 18164116)
- [Diethylnitrosamine co-treated with Clofibric Acid] affects the expression of GULO mRNA (PMID 17602206)
- [Diethylnitrosamine co-treated with Thioacetamide] results in decreased expression of GULO mRNA (PMID 28943392)
- myrtenal inhibits the reaction [[Phenobarbital co-treated with Diethylnitrosamine] results in increased activity of GUSB protein] (PMID 22436021)
- [Phenobarbital co-treated with Diethylnitrosamine] results in increased activity of GUSB protein (PMID 22436021)
- [Diethylnitrosamine co-treated with caffeic acid phenethyl ester] results in decreased expression of GYG1 mRNA (PMID 20360939)
- [Diethylnitrosamine co-treated with Phenobarbital] results in decreased expression of GYG1 mRNA (PMID 25374375)
- [Diethylnitrosamine co-treated with Phenobarbital] results in increased methylation of GYG1 promoter (PMID 25374375)
- [Diethylnitrosamine co-treated with Clofibric Acid] affects the expression of H13 mRNA (PMID 17602206)
- [Diethylnitrosamine co-treated with caffeic acid phenethyl ester] results in decreased expression of H2AC1 mRNA (PMID 20360939)
- [Diethylnitrosamine co-treated with Thioacetamide] results in decreased expression of H2AC1 protein (PMID 27914986)
- [Diethylnitrosamine co-treated with Phenobarbital] results in decreased expression of HAAO mRNA (PMID 25374375)
- [Diethylnitrosamine co-treated with Phenobarbital] results in increased methylation of HAAO promoter (PMID 25374375)
- [Diethylnitrosamine co-treated with Thioacetamide] results in decreased expression of HABP2 mRNA (PMID 28943392)
- [Diethylnitrosamine co-treated with Thioacetamide] results in decreased expression of HACL1 mRNA (PMID 28943392)
- [2-Acetylaminofluorene co-treated with Diethylnitrosamine] results in increased expression of HADHA mRNA (PMID 16158176)
- [Diethylnitrosamine co-treated with beta-Naphthoflavone] results in decreased expression of HAL mRNA (PMID 18164116)
- [Diethylnitrosamine co-treated with Clofibric Acid] affects the expression of HAL mRNA (PMID 17602206)
- [Diethylnitrosamine co-treated with Thioacetamide] results in decreased expression of HAL mRNA (PMID 28943392)
- [Diethylnitrosamine co-treated with beta-Naphthoflavone] results in decreased expression of HAMP mRNA (PMID 18164116)
- [Diethylnitrosamine co-treated with caffeic acid phenethyl ester] results in increased expression of HAMP mRNA (PMID 20360939)
- [Diethylnitrosamine co-treated with Clofibric Acid] affects the expression of HAO2 mRNA (PMID 17602206)
- [Diethylnitrosamine co-treated with Thioacetamide] results in decreased expression of HAO2 mRNA (PMID 28943392)
- [Diethylnitrosamine co-treated with beta-Naphthoflavone] results in increased expression of HAUS1 mRNA (PMID 18164116)
- [Diethylnitrosamine co-treated with ferric nitrilotriacetate] results in increased secretion of HAVCR1 protein (PMID 30098279)
- [ferric nitrilotriacetate co-treated with Diethylnitrosamine] results in increased expression of HAVCR1 mRNA (PMID 21907755)
- [ferric nitrilotriacetate co-treated with Diethylnitrosamine] results in increased expression of HAVCR1 protein (PMID 21907755)
- geraniol inhibits the reaction [[ferric nitrilotriacetate co-treated with Diethylnitrosamine] results in increased expression of HAVCR1 mRNA] (PMID 21907755)
- geraniol inhibits the reaction [[ferric nitrilotriacetate co-treated with Diethylnitrosamine] results in increased expression of HAVCR1 protein] (PMID 21907755)
- Hesperidin inhibits the reaction [[Diethylnitrosamine co-treated with ferric nitrilotriacetate] results in increased secretion of HAVCR1 protein] (PMID 30098279)
- [Diethylnitrosamine co-treated with beta-Naphthoflavone] results in increased expression of HBB mRNA (PMID 18164116)
- [Diethylnitrosamine co-treated with beta-Naphthoflavone] results in increased expression of HCN4 mRNA (PMID 18164116)
- [Diethylnitrosamine co-treated with Clofibric Acid] affects the expression of HDAC10 mRNA (PMID 17602206)
- [bisphenol A co-treated with Diethylhexyl Phthalate co-treated with Diethylnitrosamine] results in increased expression of HDAC6 mRNA (PMID 36608567)
- [bisphenol A co-treated with Diethylhexyl Phthalate co-treated with Diethylnitrosamine] results in increased expression of HDAC6 protein (PMID 36608567)
- [bisphenol A co-treated with Diethylnitrosamine co-treated with Methylnitrosourea co-treated with diisopropanolnitrosamine] results in increased expression of HDAC6 mRNA (PMID 34186418)
- [bisphenol A co-treated with Diethylnitrosamine co-treated with Methylnitrosourea co-treated with diisopropanolnitrosamine] results in increased expression of HDAC6 protein (PMID 34186418)
- [bisphenol A co-treated with Diethylnitrosamine] results in increased expression of HDAC6 protein (PMID 36608567)
- [Diethylhexyl Phthalate co-treated with bisphenol A co-treated with Diethylnitrosamine co-treated with Methylnitrosourea co-treated with diisopropanolnitrosamine] results in increased expression of HDAC6 mRNA (PMID 34186418)
- [Diethylhexyl Phthalate co-treated with bisphenol A co-treated with Diethylnitrosamine co-treated with Methylnitrosourea co-treated with diisopropanolnitrosamine] results in increased expression of HDAC6 protein (PMID 34186418)
- [Diethylhexyl Phthalate co-treated with Diethylnitrosamine co-treated with Methylnitrosourea co-treated with diisopropanolnitrosamine] results in increased expression of HDAC6 mRNA (PMID 34186418)
- [Diethylhexyl Phthalate co-treated with Diethylnitrosamine co-treated with Methylnitrosourea co-treated with diisopropanolnitrosamine] results in increased expression of HDAC6 protein (PMID 34186418)
- [Diethylnitrosamine co-treated with beta-Naphthoflavone] results in decreased expression of HDC mRNA (PMID 18164116)
- [Diethylnitrosamine co-treated with Clofibric Acid] affects the expression of HDC mRNA (PMID 17602206)
- [Diethylnitrosamine co-treated with Clofibric Acid] affects the expression of HDDC3 mRNA (PMID 17602206)
- [Diethylnitrosamine co-treated with caffeic acid phenethyl ester] results in increased expression of HDGF mRNA (PMID 20360939)
- [Diethylnitrosamine co-treated with Clofibric Acid] affects the expression of HEXB mRNA (PMID 17602206)
- [indole-3-carbinol co-treated with Diethylnitrosamine] results in increased expression of HHIP mRNA (PMID 22129741)
- [cobaltous chloride co-treated with Diethylnitrosamine] results in increased expression of HIF1A protein (PMID 11751435)
- [Diethylnitrosamine co-treated with N-nitrosomorpholine] results in increased expression of HIF1A mRNA (PMID 19383236)
- [Diethylnitrosamine co-treated with N-nitrosomorpholine] results in increased expression of HIF1A protein (PMID 19383236)
- [Diethylnitrosamine co-treated with Clofibric Acid] affects the expression of HIGD2A mRNA (PMID 17602206)
- [Diethylnitrosamine co-treated with beta-Naphthoflavone] results in increased expression of HIVEP2 mRNA (PMID 18164116)
- [indole-3-carbinol co-treated with Diethylnitrosamine] results in increased expression of HLTF mRNA (PMID 22129741)
- [indole-3-carbinol co-treated with Diethylnitrosamine co-treated with Acetylcysteine] results in decreased expression of HMGB2 mRNA (PMID 22129741)
- beta-ionone promotes the reaction [[Diethylnitrosamine co-treated with 2-Acetylaminofluorene] results in increased expression of HMGCR mRNA] (PMID 20435455)
- [Diethylnitrosamine co-treated with 2-Acetylaminofluorene] results in increased expression of HMGCR mRNA (PMID 20435455)
- [Diethylnitrosamine co-treated with beta-Naphthoflavone] results in increased expression of HMGCR mRNA (PMID 18164116)
- [Diethylnitrosamine co-treated with Thioacetamide] results in increased expression of HMGCR mRNA (PMID 28943392)
- caffeic acid phenethyl ester inhibits the reaction [Diethylnitrosamine results in decreased expression of HMGCS2 mRNA] (PMID 20360939)
- [Diethylnitrosamine co-treated with Thioacetamide] results in decreased expression of HMGCS2 mRNA (PMID 28943392)
- [Carbon Tetrachloride co-treated with Diethylnitrosamine] results in decreased expression of HMOX1 protein (PMID 28935427)
- [Copper co-treated with Diethylnitrosamine co-treated with Iron] results in increased expression of HMOX1 mRNA (PMID 20302851)
- [Copper co-treated with Diethylnitrosamine] results in increased expression of HMOX1 protein (PMID 20302851)
- Copper promotes the reaction [[Iron co-treated with Diethylnitrosamine] results in increased expression of HMOX1 protein] (PMID 20302851)
- [Diethylnitrosamine co-treated with Phenobarbital] results in decreased expression of HMOX1 mRNA (PMID 28414157)
- Hesperidin inhibits the reaction [[Carbon Tetrachloride co-treated with Diethylnitrosamine] results in decreased expression of HMOX1 protein] (PMID 28935427)
- [Iron co-treated with Diethylnitrosamine] results in increased expression of HMOX1 protein (PMID 20302851)
- [Mastic Resin co-treated with Diethylnitrosamine] results in decreased expression of HMOX1 mRNA (PMID 18977376)
- myrrh resin analog inhibits the reaction [[Diethylnitrosamine co-treated with Phenobarbital] results in decreased expression of HMOX1 mRNA] (PMID 28414157)
- Plant Extracts inhibits the reaction [[Diethylnitrosamine co-treated with Phenobarbital] results in decreased expression of HMOX1 mRNA] (PMID 28414157)
- [Diethylnitrosamine co-treated with kojic acid co-treated with Diethylnitrosamine] results in decreased expression of HMOX2 mRNA (PMID 18544905)
- [DDT co-treated with Diethylnitrosamine] results in decreased expression of HNF1A mRNA (PMID 15885732)
- [DDT co-treated with Diethylnitrosamine] results in increased expression of HNF1A mRNA (PMID 15885732)
- [Diethylnitrosamine co-treated with Phenobarbital] results in increased expression of HNF4 protein (PMID 20935162)
- [indole-3-carbinol co-treated with Diethylnitrosamine co-treated with Acetylcysteine] results in decreased expression of HNF4G mRNA (PMID 22129741)
- [Diethylnitrosamine co-treated with Phenobarbital] results in increased expression of HNRNPA3 mRNA (PMID 25374375)
- [Diethylnitrosamine co-treated with Phenobarbital] results in increased methylation of HNRNPA3 promoter (PMID 25374375)
- [Diethylnitrosamine co-treated with Clofibric Acid] affects the expression of HNRNPL mRNA (PMID 17602206)
- [Diethylnitrosamine co-treated with caffeic acid phenethyl ester] results in decreased expression of HNRNPR mRNA (PMID 20360939)
- [Diethylnitrosamine co-treated with Clofibric Acid] affects the expression of HOOK3 mRNA (PMID 17602206)
- [Diethylnitrosamine co-treated with beta-Naphthoflavone] results in increased expression of HOXA1 mRNA (PMID 18164116)
- [Diethylnitrosamine co-treated with caffeic acid phenethyl ester] results in decreased expression of HPCAL4 mRNA (PMID 20360939)
- [Diethylnitrosamine co-treated with Thioacetamide] results in decreased expression of HPD mRNA (PMID 28943392)
- [Diethylnitrosamine co-treated with beta-Naphthoflavone] results in decreased expression of HPGD mRNA (PMID 18164116)
- [Diethylnitrosamine co-treated with Clofibric Acid] affects the expression of HPGD mRNA (PMID 17602206)
- [Diethylnitrosamine co-treated with Clofibric Acid] affects the expression of HPRT1 mRNA (PMID 17602206)
- [Diethylnitrosamine co-treated with Thioacetamide] results in decreased expression of HRG mRNA (PMID 28943392)
- [Clofibric Acid co-treated with Diethylnitrosamine] results in decreased expression of HSD11B1 mRNA (PMID 15833021)
- [Diethylnitrosamine co-treated with Clofibric Acid] affects the expression of HSD17B13 mRNA (PMID 17602206)
- [Diethylnitrosamine co-treated with beta-Naphthoflavone] results in increased expression of HSD17B2 mRNA (PMID 18164116)
- [Diethylnitrosamine co-treated with beta-Naphthoflavone] results in decreased expression of HSD17B6 mRNA (PMID 18164116)
- [Diethylnitrosamine co-treated with Thioacetamide] results in decreased expression of HSD17B6 mRNA (PMID 28943392)
- [Diethylnitrosamine co-treated with Clofibric Acid] affects the expression of HSD3B mRNA (PMID 17602206)
- [Diethylnitrosamine co-treated with Thioacetamide] results in decreased expression of HSD3B1 mRNA (PMID 28943392)
- [Diethylnitrosamine co-treated with Thioacetamide] results in decreased expression of HSD3B5 mRNA (PMID 28943392)
- [indole-3-carbinol co-treated with Diethylnitrosamine] results in increased expression of HSDL2 mRNA (PMID 22129741)
- [Fenofibrate co-treated with Diethylnitrosamine] results in decreased expression of HSF1 mRNA (PMID 18253720)
- [Diethylnitrosamine co-treated with kojic acid co-treated with Diethylnitrosamine] results in decreased expression of HSP90AA1 mRNA (PMID 18544905)
